Lipopolysaccharide biosynthesis in Methylobacterium nodulans (strain LMG 21967 / CNCM I-2342 / ORS 2060)

Class: Bacterial outer membrane biogenesis

Member: 3-deoxy-manno-octulosonate cytidylyltransferase, gene kdsB (Mnod_0512), UniProt B8ICG5, EC 2.7.7.38
  3-deoxy-alpha-D-manno-oct-2-ulosonate + CTP = CMP-3-deoxy-beta-D-manno-octulosonate + diphosphate [RHEA:23448]
  Location: Cytoplasm
  Evidence for the pathway: by sequence model
